PDGFR-beta (PDGF receptor beta homodimer)
Signalling relations curated in SPIKE. Organism: Homo sapiens.
Homodimer of PDGF receptor beta
 
THE JOURNA OF biological chmistry
Val. 269, pp. 32023-32026 (1994)

- Complex with members: PDGFRB
- Upstream: ABL2 inhibits (-) PDGFR-beta by phosphorylation, acting on PDGFRB. Abl kinases not only are activated by PDGFR and promote PDGFR-mediated proliferation and migration,but also act in an intricate negative feedback loop to turn-off PDGFR-mediated chemotaxis. [Srinivasan 2009, PMID 19275932]
- Upstream: ABL1 inhibits (-) PDGFR-beta by phosphorylation, acting on PDGFRB. Abl kinases not only are activated by PDGFR and promote PDGFR-mediated proliferation and migration,but also act in an intricate negative feedback loop to turn-off PDGFR-mediated chemotaxis. [Srinivasan 2009, PMID 19275932]